Ozone (part 24 of 32)
Mus musculus, Comparative Toxicogenomics Database, MeSH D010126

- [Air Pollutants results in increased abundance of Ozone] which results in decreased expression of RAB2B mRNA (PMID 34911549)
- [Air Pollutants results in increased abundance of [Ozone co-treated with Soot]] which results in decreased expression of RAB31 mRNA (PMID 34911549)
- [Air Pollutants results in increased abundance of [Ozone co-treated with Soot]] which results in increased expression of RAB32 mRNA (PMID 34911549)
- [Air Pollutants results in increased abundance of Ozone] which results in increased expression of RAB32 mRNA (PMID 34911549)
- [Air Pollutants results in increased abundance of Ozone] which results in increased expression of RAB38 mRNA (PMID 34911549)
- [Air Pollutants results in increased abundance of [Ozone co-treated with Soot]] which results in decreased expression of RAB3A mRNA (PMID 34911549)
- [Air Pollutants results in increased abundance of Ozone] which results in decreased expression of RAB3A mRNA (PMID 34911549)
- [Air Pollutants results in increased abundance of [Ozone co-treated with Soot]] which results in increased expression of RAB3C mRNA (PMID 34911549)
- [Air Pollutants results in increased abundance of Ozone] which results in increased expression of RAB3C mRNA (PMID 27106289, 34911549)
- [Air Pollutants results in increased abundance of [Ozone co-treated with Soot]] which results in decreased expression of RAB6B mRNA (PMID 34911549)
- [Air Pollutants results in increased abundance of [Ozone co-treated with Soot]] which results in decreased expression of RAC2 mRNA (PMID 34911549)
- [Air Pollutants results in increased abundance of Ozone] which results in decreased expression of RAC2 mRNA (PMID 34911549)
- [Air Pollutants results in increased abundance of [Ozone co-treated with Soot]] which results in decreased expression of RAC3 mRNA (PMID 34911549)
- [Air Pollutants results in increased abundance of [Ozone co-treated with Soot]] which results in increased expression of RACGAP1 mRNA (PMID 34911549)
- [Air Pollutants results in increased abundance of Ozone] which results in increased expression of RACGAP1 mRNA (PMID 27106289, 34911549)
- [Air Pollutants results in increased abundance of [Ozone co-treated with Soot]] which results in increased expression of RAD18 mRNA (PMID 34911549)
- [Air Pollutants results in increased abundance of Ozone] which results in increased expression of RAD18 mRNA (PMID 34911549)
- [Air Pollutants results in increased abundance of [Ozone co-treated with Soot]] which results in increased expression of RAD51 mRNA (PMID 34911549)
- [Air Pollutants results in increased abundance of Ozone] which results in increased expression of RAD51 mRNA (PMID 27106289, 34911549)
- TTPA protein affects the reaction [Ozone results in increased expression of RAD51 mRNA] (PMID 19555225)
- [Air Pollutants results in increased abundance of [Ozone co-treated with Soot]] which results in increased expression of RAD51AP1 mRNA (PMID 34911549)
- [Air Pollutants results in increased abundance of Ozone] which results in increased expression of RAD51AP1 mRNA (PMID 27106289, 34911549)
- [Air Pollutants results in increased abundance of [Ozone co-treated with Soot]] which results in increased expression of RAD51B mRNA (PMID 34911549)
- [Air Pollutants results in increased abundance of [Ozone co-treated with Soot]] which results in increased expression of RAD51C mRNA (PMID 34911549)
- [Air Pollutants results in increased abundance of Ozone] which results in increased expression of RAD51C mRNA (PMID 34911549)
- [Air Pollutants results in increased abundance of [Ozone co-treated with Soot]] which results in increased expression of RAD54B mRNA (PMID 34911549)
- [Air Pollutants results in increased abundance of Ozone] which results in increased expression of RAD54B mRNA (PMID 27106289, 34911549)
- [Air Pollutants results in increased abundance of [Ozone co-treated with Soot]] which results in increased expression of RAD54L mRNA (PMID 34911549)
- [Air Pollutants results in increased abundance of Ozone] which results in increased expression of RAD54L mRNA (PMID 27106289, 34911549)
- [Air Pollutants results in increased abundance of [Ozone co-treated with Soot]] which results in decreased expression of RAI2 mRNA (PMID 34911549)
- [Air Pollutants results in increased abundance of Ozone] which results in decreased expression of RAI2 mRNA (PMID 34911549)
- [Air Pollutants results in increased abundance of Ozone] which results in decreased expression of RAMP1 mRNA (PMID 34911549)
- [Air Pollutants results in increased abundance of [Ozone co-treated with Soot]] which results in decreased expression of RAMP2 mRNA (PMID 34911549)
- [Air Pollutants results in increased abundance of Ozone] which results in decreased expression of RAMP2 mRNA (PMID 34911549)
- [Air Pollutants results in increased abundance of [Ozone co-treated with Soot]] which results in increased expression of RAN mRNA (PMID 34911549)
- [Air Pollutants results in increased abundance of Ozone] which results in increased expression of RAN mRNA (PMID 34911549)
- [Air Pollutants results in increased abundance of [Ozone co-treated with Soot]] which results in increased expression of RANBP1 mRNA (PMID 34911549)
- [Air Pollutants results in increased abundance of [Ozone co-treated with Soot]] which results in increased expression of RANBP17 mRNA (PMID 34911549)
- [Air Pollutants results in increased abundance of Ozone] which results in increased expression of RANBP17 mRNA (PMID 34911549)
- [Air Pollutants results in increased abundance of [Ozone co-treated with Soot]] which results in increased expression of RANGAP1 mRNA (PMID 34911549)
- [Air Pollutants results in increased abundance of Ozone] which results in increased expression of RANGAP1 mRNA (PMID 34911549)
- [Air Pollutants results in increased abundance of [Ozone co-treated with Soot]] which results in increased expression of RANGRF mRNA (PMID 34911549)
- [Air Pollutants results in increased abundance of [Ozone co-treated with Soot]] which results in increased expression of RAP2B mRNA (PMID 34911549)
- [Air Pollutants results in increased abundance of Ozone] which results in increased expression of RAP2B mRNA (PMID 34911549)
- [Air Pollutants results in increased abundance of [Ozone co-treated with Soot]] which results in decreased expression of RAPGEF1 mRNA (PMID 34911549)
- [Air Pollutants results in increased abundance of [Ozone co-treated with Soot]] which results in decreased expression of RAPGEF3 mRNA (PMID 34911549)
- [Air Pollutants results in increased abundance of Ozone] which results in decreased expression of RAPGEF3 mRNA (PMID 34911549)
- [Air Pollutants results in increased abundance of [Ozone co-treated with Soot]] which results in decreased expression of RAPGEF4 mRNA (PMID 34911549)
- pyrazolanthrone inhibits the reaction [Ozone results in increased expression of RAPGEF4 mRNA] (PMID 17460151)
- [Air Pollutants results in increased abundance of [Ozone co-treated with Soot]] which results in decreased expression of RAPGEF5 mRNA (PMID 34911549)
- [Air Pollutants results in increased abundance of Ozone] which results in increased expression of RAPGEF6 mRNA (PMID 34911549)
- [Air Pollutants results in increased abundance of [Ozone co-treated with Soot]] which results in decreased expression of RASA3 mRNA (PMID 34911549)
- [Air Pollutants results in increased abundance of [Ozone co-treated with Soot]] which results in decreased expression of RASA4 mRNA (PMID 34911549)
- [Air Pollutants results in increased abundance of Ozone] which results in decreased expression of RASA4 mRNA (PMID 34911549)
- [Air Pollutants results in increased abundance of [Ozone co-treated with Soot]] which results in decreased expression of RASAL2 mRNA (PMID 34911549)
- [Air Pollutants results in increased abundance of [Ozone co-treated with Soot]] which results in decreased expression of RASGEF1A mRNA (PMID 34911549)
- [Air Pollutants results in increased abundance of [Ozone co-treated with Soot]] which results in increased expression of RASGRF1 mRNA (PMID 34911549)
- [Air Pollutants results in increased abundance of Ozone] which results in increased expression of RASGRF1 mRNA (PMID 34911549)
- [Air Pollutants results in increased abundance of [Ozone co-treated with Soot]] which results in decreased expression of RASGRF2 mRNA (PMID 34911549)
- [Air Pollutants results in increased abundance of [Ozone co-treated with Soot]] which results in decreased expression of RASGRP1 mRNA (PMID 34911549)
- [Air Pollutants results in increased abundance of Ozone] which results in decreased expression of RASGRP1 mRNA (PMID 34911549)
- [Air Pollutants results in increased abundance of [Ozone co-treated with Soot]] which results in decreased expression of RASGRP2 mRNA (PMID 34911549)
- [Air Pollutants results in increased abundance of Ozone] which results in decreased expression of RASGRP2 mRNA (PMID 34911549)
- [Air Pollutants results in increased abundance of [Ozone co-treated with Soot]] which results in decreased expression of RASGRP3 mRNA (PMID 34911549)
- [Air Pollutants results in increased abundance of Ozone] which results in decreased expression of RASGRP3 mRNA (PMID 34911549)
- [Air Pollutants results in increased abundance of [Ozone co-treated with Soot]] which results in decreased expression of RASIP1 mRNA (PMID 34911549)
- [Air Pollutants results in increased abundance of Ozone] which results in decreased expression of RASIP1 mRNA (PMID 34911549)
- [Air Pollutants results in increased abundance of [Ozone co-treated with Soot]] which results in increased expression of RASL10B mRNA (PMID 34911549)
- [Air Pollutants results in increased abundance of Ozone] which results in increased expression of RASL10B mRNA (PMID 34911549)
- [Air Pollutants results in increased abundance of [Ozone co-treated with Soot]] which results in increased expression of RASL11A mRNA (PMID 34911549)
- [Air Pollutants results in increased abundance of Ozone] which results in increased expression of RASL11A mRNA (PMID 34911549)
- [Air Pollutants results in increased abundance of [Ozone co-treated with Soot]] which results in decreased expression of RASSF4 mRNA (PMID 34911549)
- [Air Pollutants results in increased abundance of [Ozone co-treated with Soot]] which results in decreased expression of RASSF5 mRNA (PMID 34911549)
- [Air Pollutants results in increased abundance of [Ozone co-treated with Soot]] which results in decreased expression of RAVER2 mRNA (PMID 34911549)
- [Air Pollutants results in increased abundance of Ozone] which results in decreased expression of RAVER2 mRNA (PMID 27106289)
- [Air Pollutants results in increased abundance of Ozone] which results in decreased expression of RBBP6 mRNA (PMID 27106289)
- [Air Pollutants results in increased abundance of [Ozone co-treated with Soot]] which results in increased expression of RBBP7 mRNA (PMID 34911549)
- [Air Pollutants results in increased abundance of Ozone] which results in increased expression of RBFOX1 mRNA (PMID 27106289)
- [Air Pollutants results in increased abundance of [Ozone co-treated with Soot]] which results in decreased expression of RBFOX3 mRNA (PMID 34911549)
- [Air Pollutants results in increased abundance of Ozone] which results in decreased expression of RBFOX3 mRNA (PMID 34911549)
- [Air Pollutants results in increased abundance of [Ozone co-treated with Soot]] which results in increased expression of RBL1 mRNA (PMID 34911549)
- [Air Pollutants results in increased abundance of Ozone] which results in increased expression of RBL1 mRNA (PMID 34911549)
- [Air Pollutants results in increased abundance of [Ozone co-treated with Soot]] which results in decreased expression of RBM12B1 mRNA (PMID 34911549)
- [Air Pollutants results in increased abundance of Ozone] which results in decreased expression of RBM12B1 mRNA (PMID 34911549)
- [Air Pollutants results in increased abundance of [Ozone co-treated with Soot]] which results in increased expression of RBM3 mRNA (PMID 34911549)
- [Air Pollutants results in increased abundance of Ozone] which results in increased expression of RBM3 mRNA (PMID 34911549)
- [Air Pollutants results in increased abundance of Ozone] which results in decreased expression of RBM33 mRNA (PMID 27106289)
- [Air Pollutants results in increased abundance of [Ozone co-treated with Soot]] which results in increased expression of RBM44 mRNA (PMID 34911549)
- [Air Pollutants results in increased abundance of Ozone] which results in increased expression of RBM44 mRNA (PMID 34911549)
- [Air Pollutants results in increased abundance of [Ozone co-treated with Soot]] which results in increased expression of RBM47 mRNA (PMID 34911549)
- [Air Pollutants results in increased abundance of Ozone] which results in increased expression of RBM47 mRNA (PMID 34911549)
- [Air Pollutants results in increased abundance of Ozone] which results in increased expression of RBM6 mRNA (PMID 27106289)
- [Air Pollutants results in increased abundance of Ozone] which results in decreased expression of RBMS3 mRNA (PMID 34911549)
- [Air Pollutants results in increased abundance of Ozone] which results in decreased expression of RBMXL2 mRNA (PMID 27106289)
- [Air Pollutants results in increased abundance of Ozone] which results in decreased expression of RBP1 mRNA (PMID 34911549)
- [Air Pollutants results in increased abundance of Ozone] which results in decreased expression of RBP7 mRNA (PMID 34911549)
- [Air Pollutants results in increased abundance of [Ozone co-treated with Soot]] which results in increased expression of RCC1 mRNA (PMID 34911549)
- [Air Pollutants results in increased abundance of Ozone] which results in increased expression of RCC1 mRNA (PMID 34911549)
- [Air Pollutants results in increased abundance of [Ozone co-treated with Soot]] which results in decreased expression of RCN1 mRNA (PMID 34911549)
- [Air Pollutants results in increased abundance of Ozone] which results in decreased expression of RCN3 mRNA (PMID 34911549)
- [Air Pollutants results in increased abundance of [Ozone co-treated with Soot]] which results in decreased expression of RCSD1 mRNA (PMID 34911549)
- [Air Pollutants results in increased abundance of Ozone] which results in decreased expression of RCSD1 mRNA (PMID 34911549)
- [Air Pollutants results in increased abundance of Ozone] which results in decreased expression of RD3 mRNA (PMID 34911549)
- [Air Pollutants results in increased abundance of Ozone] which results in decreased expression of RDM1 mRNA (PMID 27106289, 34911549)
- [Air Pollutants results in increased abundance of [Ozone co-treated with Soot]] which results in decreased expression of RECK mRNA (PMID 34911549)
- [Air Pollutants results in increased abundance of [Ozone co-treated with Soot]] which results in increased expression of RECQL4 mRNA (PMID 34911549)
- [Air Pollutants results in increased abundance of Ozone] which results in increased expression of RECQL4 mRNA (PMID 34911549)
- [Air Pollutants results in increased abundance of [Ozone co-treated with Soot]] which results in increased expression of REEP2 mRNA (PMID 34911549)
- [Air Pollutants results in increased abundance of [Ozone co-treated with Soot]] which results in increased expression of REEP4 mRNA (PMID 34911549)
- [Air Pollutants results in increased abundance of [Ozone co-treated with Soot]] which results in increased expression of REG3G mRNA (PMID 34911549)
- [Air Pollutants results in increased abundance of Ozone] which results in increased expression of REG3G mRNA (PMID 34911549)
- pyrazolanthrone inhibits the reaction [Ozone results in increased expression of REG3G mRNA] (PMID 17460151)
- [Air Pollutants results in increased abundance of [Ozone co-treated with Soot]] which results in decreased expression of REL mRNA (PMID 34911549)
- [Air Pollutants results in increased abundance of [Ozone co-treated with Soot]] which results in decreased expression of RELN mRNA (PMID 34911549)
- [Air Pollutants results in increased abundance of [Ozone co-treated with Soot]] which results in decreased expression of REM1 mRNA (PMID 34911549)
- [Air Pollutants results in increased abundance of [Ozone co-treated with Soot]] which results in decreased expression of RERG mRNA (PMID 34911549)
- [Air Pollutants results in increased abundance of [Ozone co-treated with Soot]] which results in increased expression of RETNLA mRNA (PMID 34911549)
- [Air Pollutants results in increased abundance of Ozone] which results in increased expression of RETNLA mRNA (PMID 27106289, 34911549)
- pyrazolanthrone inhibits the reaction [Ozone results in increased expression of RETNLA mRNA] (PMID 17460151)
- TTPA protein affects the reaction [Ozone results in increased expression of RETNLA mRNA] (PMID 19555225)
- [Air Pollutants results in increased abundance of Ozone] which results in increased expression of RETNLB mRNA (PMID 27106289)
- [Air Pollutants results in increased abundance of [Ozone co-treated with Soot]] which results in decreased expression of REXO1 mRNA (PMID 34911549)
- [Air Pollutants results in increased abundance of [Ozone co-treated with Soot]] which results in increased expression of REXO2 mRNA (PMID 34911549)
- [Air Pollutants results in increased abundance of [Ozone co-treated with Soot]] which results in increased expression of RFC1 mRNA (PMID 34911549)
- [Air Pollutants results in increased abundance of Ozone] which results in increased expression of RFC1 mRNA (PMID 34911549)
- [Air Pollutants results in increased abundance of [Ozone co-treated with Soot]] which results in increased expression of RFC3 mRNA (PMID 34911549)
- [Air Pollutants results in increased abundance of Ozone] which results in increased expression of RFC3 mRNA (PMID 34911549)
- [Air Pollutants results in increased abundance of [Ozone co-treated with Soot]] which results in increased expression of RFC4 mRNA (PMID 34911549)
- [Air Pollutants results in increased abundance of [Ozone co-treated with Soot]] which results in increased expression of RFC5 mRNA (PMID 34911549)
- [Air Pollutants results in increased abundance of Ozone] which results in increased expression of RFC5 mRNA (PMID 34911549)
- [Air Pollutants results in increased abundance of [Ozone co-treated with Soot]] which results in decreased expression of RFTN1 mRNA (PMID 34911549)
- [Air Pollutants results in increased abundance of Ozone] which results in increased expression of RFTN1 mRNA (PMID 27106289)
- [Air Pollutants results in increased abundance of [Ozone co-treated with Soot]] which results in decreased expression of RFTN2 mRNA (PMID 34911549)
- [Air Pollutants results in increased abundance of [Ozone co-treated with Soot]] which affects the expression of RGCC mRNA (PMID 34911549)
- [Air Pollutants results in increased abundance of Ozone] which affects the expression of RGCC mRNA (PMID 34911549)
- [Air Pollutants results in increased abundance of [Ozone co-treated with Soot]] which results in decreased expression of RGL1 mRNA (PMID 34911549)
- [Air Pollutants results in increased abundance of [Ozone co-treated with Soot]] which results in decreased expression of RGL2 mRNA (PMID 34911549)
- [Air Pollutants results in increased abundance of [Ozone co-treated with Soot]] which results in decreased expression of RGP1 mRNA (PMID 34911549)
- [Air Pollutants results in increased abundance of [Ozone co-treated with Soot]] which results in decreased expression of RGS12 mRNA (PMID 34911549)
- [Air Pollutants results in increased abundance of Ozone] which results in decreased expression of RGS12 mRNA (PMID 34911549)
- [Air Pollutants results in increased abundance of [Ozone co-treated with Soot]] which results in decreased expression of RGS14 mRNA (PMID 34911549)
- [Air Pollutants results in increased abundance of [Ozone co-treated with Soot]] which results in increased expression of RGS16 mRNA (PMID 34911549)
- [Air Pollutants results in increased abundance of Ozone] which results in increased expression of RGS16 mRNA (PMID 27106289, 34911549)
- [Air Pollutants results in increased abundance of Ozone] which results in decreased expression of RGS5 mRNA (PMID 27106289, 34911549)
- [Air Pollutants results in increased abundance of [Ozone co-treated with Soot]] which results in decreased expression of RGS9 mRNA (PMID 34911549)
- [Air Pollutants results in increased abundance of [Ozone co-treated with Soot]] which results in decreased expression of RHBDF1 mRNA (PMID 34911549)
- [Air Pollutants results in increased abundance of [Ozone co-treated with Soot]] which results in increased expression of RHBDL2 mRNA (PMID 34911549)
- [Air Pollutants results in increased abundance of Ozone] which results in increased expression of RHBDL2 mRNA (PMID 34911549)
- [Air Pollutants results in increased abundance of [Ozone co-treated with Soot]] which results in decreased expression of RHBG mRNA (PMID 34911549)
- [Air Pollutants results in increased abundance of [Ozone co-treated with Soot]] which results in decreased expression of RHEBL1 mRNA (PMID 34911549)
- [Air Pollutants results in increased abundance of Ozone] which results in decreased expression of RHEBL1 mRNA (PMID 27106289)
- [Air Pollutants results in increased abundance of [Ozone co-treated with Soot]] which results in decreased expression of RHOB mRNA (PMID 34911549)
- [Air Pollutants results in increased abundance of Ozone] which results in decreased expression of RHOB mRNA (PMID 34911549)
- [Air Pollutants results in increased abundance of [Ozone co-treated with Soot]] which results in increased expression of RHOD mRNA (PMID 34911549)
- [Air Pollutants results in increased abundance of [Ozone co-treated with Soot]] which results in increased expression of RHOF mRNA (PMID 34911549)
- [Air Pollutants results in increased abundance of Ozone] which results in increased expression of RHOF mRNA (PMID 34911549)
- [Air Pollutants results in increased abundance of [Ozone co-treated with Soot]] which results in decreased expression of RHOJ mRNA (PMID 34911549)
- [Air Pollutants results in increased abundance of Ozone] which results in decreased expression of RHOJ mRNA (PMID 34911549)
- [Air Pollutants results in increased abundance of [Ozone co-treated with Soot]] which results in increased expression of RIBC1 mRNA (PMID 34911549)
- [Air Pollutants results in increased abundance of [Ozone co-treated with Soot]] which results in decreased expression of RIC8A mRNA (PMID 34911549)
- [Air Pollutants results in increased abundance of [Ozone co-treated with Soot]] which results in increased expression of RIIAD1 mRNA (PMID 34911549)
- [Air Pollutants results in increased abundance of [Ozone co-treated with Soot]] which results in decreased expression of RIMOC1 mRNA (PMID 34911549)
- [Air Pollutants results in increased abundance of Ozone] which results in increased expression of RIMS3 mRNA (PMID 34911549)
- [Air Pollutants results in increased abundance of [Ozone co-treated with Soot]] which results in increased expression of RIN1 mRNA (PMID 34911549)
- [Air Pollutants results in increased abundance of Ozone] which results in increased expression of RIN1 mRNA (PMID 34911549)
- [Air Pollutants results in increased abundance of Ozone] which results in increased expression of RIPK4 mRNA (PMID 34911549)
- [Air Pollutants results in increased abundance of [Ozone co-treated with Soot]] which results in decreased expression of RIPOR1 mRNA (PMID 34911549)
- [Air Pollutants results in increased abundance of [Ozone co-treated with Soot]] which results in decreased expression of RIPOR2 mRNA (PMID 34911549)
- [Air Pollutants results in increased abundance of Ozone] which results in decreased expression of RIPOR2 mRNA (PMID 34911549)
- [Air Pollutants results in increased abundance of Ozone] which results in decreased expression of RIPPLY3 mRNA (PMID 27106289)
- [Air Pollutants results in increased abundance of Ozone] which results in decreased expression of RIT1 mRNA (PMID 34911549)
- [Air Pollutants results in increased abundance of Ozone] which results in decreased expression of RLBP1 mRNA (PMID 27106289)
- [Air Pollutants results in increased abundance of [Ozone co-treated with Soot]] which results in increased expression of RMI2 mRNA (PMID 34911549)
- [Air Pollutants results in increased abundance of [Ozone co-treated with Soot]] which results in decreased expression of RNASE4 mRNA (PMID 34911549)
- [Air Pollutants results in increased abundance of Ozone] which results in decreased expression of RNASE4 mRNA (PMID 34911549)
- [Air Pollutants results in increased abundance of [Ozone co-treated with Soot]] which results in increased expression of RNASEH2A mRNA (PMID 34911549)
- [Air Pollutants results in increased abundance of [Ozone co-treated with Soot]] which results in increased expression of RNASEH2B mRNA (PMID 34911549)
- [Air Pollutants results in increased abundance of Ozone] which results in increased expression of RNASEH2B mRNA (PMID 34911549)
- [Air Pollutants results in increased abundance of [Ozone co-treated with Soot]] which results in decreased expression of RND2 mRNA (PMID 34911549)
- [Air Pollutants results in increased abundance of [Ozone co-treated with Soot]] which results in decreased expression of RNF125 mRNA (PMID 34911549)
- [Air Pollutants results in increased abundance of [Ozone co-treated with Soot]] which results in increased expression of RNF128 mRNA (PMID 34911549)
- [Air Pollutants results in increased abundance of [Ozone co-treated with Soot]] which results in decreased expression of RNF144A mRNA (PMID 34911549)
- [Air Pollutants results in increased abundance of Ozone] which results in decreased expression of RNF144A mRNA (PMID 27106289)
- [Air Pollutants results in increased abundance of [Ozone co-treated with Soot]] which results in increased expression of RNF149 mRNA (PMID 34911549)
- [Air Pollutants results in increased abundance of Ozone] which results in increased expression of RNF149 mRNA (PMID 34911549)
- [Air Pollutants results in increased abundance of Ozone] which results in increased expression of RNF150 mRNA (PMID 27106289)
- [Air Pollutants results in increased abundance of [Ozone co-treated with Soot]] which results in decreased expression of RNF167 mRNA (PMID 34911549)
- [Air Pollutants results in increased abundance of Ozone] which results in decreased expression of RNF167 mRNA (PMID 34911549)
- [Air Pollutants results in increased abundance of [Ozone co-treated with Soot]] which results in decreased expression of RNF213 mRNA (PMID 34911549)
- [Air Pollutants results in increased abundance of Ozone] which results in decreased expression of RNF213 mRNA (PMID 34911549)
- [Air Pollutants results in increased abundance of [Ozone co-treated with Soot]] which results in increased expression of RNF227 mRNA (PMID 34911549)
- [Air Pollutants results in increased abundance of [Ozone co-treated with Soot]] which results in increased expression of RNF26 mRNA (PMID 34911549)
- [Air Pollutants results in increased abundance of Ozone] which results in increased expression of RNF26 mRNA (PMID 34911549)
- [Air Pollutants results in increased abundance of [Ozone co-treated with Soot]] which results in increased expression of RNF32 mRNA (PMID 34911549)
- [Air Pollutants results in increased abundance of [Ozone co-treated with Soot]] which results in increased expression of RNF39 mRNA (PMID 34911549)
- [Air Pollutants results in increased abundance of Ozone] which results in increased expression of RNF39 mRNA (PMID 34911549)
- [Air Pollutants results in increased abundance of [Ozone co-treated with Soot]] which results in increased expression of RNLS mRNA (PMID 34911549)
- [Air Pollutants results in increased abundance of Ozone] which results in increased expression of RNLS mRNA (PMID 34911549)
- [Air Pollutants results in increased abundance of [Ozone co-treated with Soot]] which results in decreased expression of ROBO2 mRNA (PMID 34911549)
- [Air Pollutants results in increased abundance of [Ozone co-treated with Soot]] which results in decreased expression of ROBO4 mRNA (PMID 34911549)
- [Air Pollutants results in increased abundance of Ozone] which results in decreased expression of ROBO4 mRNA (PMID 34911549)
- [Air Pollutants results in increased abundance of [Ozone co-treated with Soot]] which results in increased expression of ROPN1L mRNA (PMID 34911549)
- [Air Pollutants results in increased abundance of Ozone] which results in increased expression of ROPN1L mRNA (PMID 34911549)
- [Air Pollutants results in increased abundance of [Ozone co-treated with Soot]] which results in decreased expression of ROR2 mRNA (PMID 34911549)
- [Air Pollutants results in increased abundance of [Ozone co-treated with Soot]] which results in decreased expression of RORA mRNA (PMID 34911549)
- [Air Pollutants results in increased abundance of [Ozone co-treated with Soot]] which results in increased expression of RORC mRNA (PMID 34911549)
- [Air Pollutants results in increased abundance of [Ozone co-treated with Soot]] which results in increased expression of RPA2 mRNA (PMID 34911549)
- [Air Pollutants results in increased abundance of [Ozone co-treated with Soot]] which results in increased expression of RPA3 mRNA (PMID 34911549)
- [Air Pollutants results in increased abundance of [Ozone co-treated with Soot]] which results in increased expression of RPF2 mRNA (PMID 34911549)
- [Air Pollutants results in increased abundance of [Ozone co-treated with Soot]] which results in increased expression of RPGR mRNA (PMID 34911549)
- [Air Pollutants results in increased abundance of Ozone] which results in decreased expression of RPGRIP1L mRNA (PMID 27106289)
- [Air Pollutants results in increased abundance of [Ozone co-treated with Soot]] which results in increased expression of RPL13A mRNA (PMID 34911549)
- [Air Pollutants results in increased abundance of [Ozone co-treated with Soot]] which results in increased expression of RPL14-PS1 mRNA (PMID 34911549)
